Organism: Homo sapiens

Regulation collected from pathway and interaction resources:
- PPP2CA (Serine/threonine-protein phosphatase 2A catalytic subunit alpha isoform) activates [this gene product] [HPRD, SIGNOR; PMID 18768864, 30766540]
- GSK3A (Glycogen synthase kinase-3 alpha) inhibits [this gene product] [SIGNOR; PMID 30766540]
- GSK3B (Glycogen synthase kinase-3 beta) inhibits [this gene product] [PhosphoSite, SIGNOR; PMID 30766540]
- IFNGR1 (Interferon gamma receptor 1) acts on [this gene product] [Cellinker, Wojtowicz2020; PMID 32822567]
- LILRB2 (Leukocyte immunoglobulin-like receptor subfamily B member 2) acts on [this gene product] [Cellinker, Wojtowicz2020; PMID 32822567]
- LYN (Tyrosine-protein kinase Lyn) acts on [this gene product] [HPRD, PhosphoPoint; PMID 9427690]
- PIGR (Polymeric immunoglobulin receptor) acts on [this gene product] [Cellinker, Wojtowicz2020; PMID 32822567]
- CEBPA (CCAAT/enhancer-binding protein alpha) induces transcription of [this gene product] [ExTRI, NTNU.Curated, RegNetwork, TRED, DoRothEA confidence D; PMID 15928042]
- Phosphorylation at Ser284 by GSK3B [PhosphoSite, SIGNOR; PMID 30766540]; PPP2CA [SIGNOR; PMID 30766540]; GSK3A [SIGNOR; PMID 30766540]
- Binding partners, no direction known: [this gene product] [HINT, HPRD, NetPath; PMID 12768205, 12634059, 15085135]; FCGR1A [BioGRID, HPRD, SPIKE; PMID 16517729, 12524384, 8530370, 16189514]; IGHA1 [HINT, SPIKE; PMID 12768205, 37872175, 17145710]; OSCAR [HPRD, NetPath; PMID 15085135]; PILRA [HPRD, NetPath; PMID 15085135]

Intercellular roles and location: adhesion, cell adhesion, cell surface, extracellular, intracellular, plasma membrane, plasma membrane transmembrane, receptor, secreted, transmembrane, transmembrane predicted
NetPath pathways: Receptor activator of nuclear factor kappa-B ligand (RANKL)

Target: FCAR
Identifier: P24071
Protein name: Immunoglobulin alpha Fc receptor